Organism: Homo sapiens

Complexes listed under this subunit:
1. [this subunit] x2 [PDB; PDB:4uez, PDB:2v77, PDB:5om9, PDB:6i6z, PDB:4uee]

Subunit: CPA1